An enzyme

[Reaction]
  GTP + gentamicin = GDP + gentamicin 2''-phosphate

[Reactions in KEGG]
  GTP + Gentamicin C <=> GDP + Gentamicin C 2''-phosphate (R11229)

[Substrates]
  GTP; gentamicin

[Products]
  GDP; gentamicin 2''-phosphate

This enzyme is aminoglycoside 2''-phosphotransferase.
EC 2.7.1.190
Class: Transferases > Transferring phosphorus-containing groups > Phosphotransferases with an alcohol group as acceptor
Systematic name: GTP:gentamicin 2''-O-phosphotransferase
Also called: aphD (gene name); APH(2''); aminoglycoside (2'') kinase; gentamicin kinase (ambiguous); gentamicin phosphotransferase (ambiguous)

[Comment]
  Requires Mg2+. This bacterial enzyme phosphorylates many 4,6-disubstituted aminoglycoside antibiotics that have a hydroxyl group at position 2'', including kanamycin A, kanamycin B, tobramycin, dibekacin, arbekacin, amikacin, gentamicin C, sisomicin and netilmicin. In most, but not all, cases the phosphorylation confers resistance against the antibiotic. Some forms of the enzyme use ATP as a phosphate donor in appreciable amount. The enzyme is often found as a bifunctional enzyme that also catalyses 6'-aminoglycoside N-acetyltransferase activity. The bifunctional enzyme is the most clinically important aminoglycoside-modifying enzyme in Gram-positive bacteria, responsible for high-level resistance in both Enterococci and Staphylococci.

[Orthologs]
  aminoglycoside 2''-phosphotransferase (aphD, K17910)
  bifunctional aminoglycoside 6'-N-acetyltransferase / aminoglycoside 2''-phosphotransferase (aacA-aphD, K19883)

[History]
  EC 2.7.1.190 created 2015

[References]
  Ferretti JJ et al. Nucleotide sequence analysis of the gene specifying the bifunctional 6'-aminoglycoside acetyltransferase 2"-aminoglycoside phosphotransferase enzyme in Streptococcus faecalis and identification and cloning of gene regions specifying the two activities. J Bacteriol 167:631-8 (1986) PMID:3015884
  Frase H et al. Revisiting the nucleotide and aminoglycoside substrate specificity of the bifunctional aminoglycoside acetyltransferase(6')-Ie/aminoglycoside phosphotransferase(2'')-Ia enzyme. J Biol Chem 287:43262-9 (2012) PMID:23115238
